Organism: Homo sapiens

Complexes listed under this subunit:
- [this subunit] x2 [PDB; PDB:8sl4]

Subunit: ADCY5